Organism: Homo sapiens
Source: ICELLNET complex, subfamily

Members (49):
- COL10A1, COL11A1, COL11A2, COL12A1, COL13A1, COL14A1, COL15A1, COL16A1, COL17A1, COL18A1, COL19A1, COL1A1, COL1A2, COL20A1, COL21A1, COL22A1, COL24A1, COL26A1, COL27A1, COL28A1, COL2A1, COL3A1, COL4A1, COL4A2, COL4A3, COL4A4, COL4A5, COL4A6, COL5A1, COL5A2, COL5A3, COL6A1, COL6A2, COL6A3, COL6A5, COL6A6, COL7A1, COL8A1, COL8A2, COL9A1, COL9A2, COL9A3, DDR1, DDR2, ITGA1, ITGA10, ITGA11, ITGA2, ITGB1

Category: COL